# Cytochrome P450 734A1 (CYP734A1, UniProt O48786)

Organism: Arabidopsis thaliana
EC: 1.14.-.-

## Reactions catalysed
Castasterone => 26-Hydroxycastasterone
Brassinolide => 26-Hydroxybrassinolide

## Function
Cytochrome P450 involved in brassinosteroids (BRs) inactivation and regulation of BRs homeostasis. Inactivates the BRs castasterone and brassinolide through carbon 26 hydroxylation. Acts in association with CYP72C1 to inactivate BRs and modulate photomorphogenesis.